EC 1.1.1.241: 6-endo-hydroxycineole dehydrogenase (BRENDA)
Reaction: 6-endo-hydroxycineole + NAD+ = 6-Oxocineole + NADH + H+
Class: Oxidoreductases > Acting on the CH-OH group of donors > With NAD+ or NADP+ as acceptor
KEGG pathways: Biosynthesis of secondary metabolites; Monoterpenoid biosynthesis
MetaCyc pathways: 1,8-cineole degradation

Williams, D.R.; Trudgill, P.W.; Taylor, D.G. Metabolism of 1,8-cineole by a Rhodococcus species: Ring cleavage reactions (1989), J. Gen. Microbiol., 135, 1957-1967.
Organisms: Rhodococcus sp., Rhodococcus sp. C1
Natural substrates and products: 6-endo-hydroxycineole + NAD(P)+ <=> 6-oxocineole + NAD(P)H (involved in 1,8-cineole metabolism) [Rhodococcus sp., Rhodococcus sp. C1]
Substrates and products: 6-endo-hydroxycineole + NAD(P)+ <=> 6-oxocineole + NAD(P)H (10% of activity with NADPH over NADH in reverse reaction) [Rhodococcus sp., Rhodococcus sp. C1]
Cofactors: NAD+ (NADH in reverse reaction) [Rhodococcus sp.]; NADP+ (NADPH in reverse reaction, 10% of activity over NADH) [Rhodococcus sp.]
Specific activity: 0.62 µmol/min/mg (6-endo-hydroxycineole) [Rhodococcus sp.]; 1.08 µmol/min/mg (6-oxocineole) [Rhodococcus sp.]
pH optimum: 7.5 (NADH oxidation) [Rhodococcus sp.]; 10.5 (NAD+ reduction) [Rhodococcus sp.]
Storage: -20°C, after dialysis against 1 mM KH2PO4/Na2HPO4 buffer, pH 7.1 [Rhodococcus sp.]